# DSCR10
Organism: Homo sapiens
Identifier: P59022
Protein name: Down syndrome critical region protein 10

Regulation collected from pathway and interaction resources:
- AR (Androgen receptor) regulates transcription of DSCR10 [HTRIdb; PMID 20610535]
- E2F4 (Transcription factor E2F4) regulates transcription of DSCR10 [HTRIdb; PMID 17531812]